5-phenyl-5-(4-hydroxyphenyl)hydantoin glucuronide
Homo sapiens, Comparative Toxicogenomics Database, MeSH C030590

Interactions in context:
- UGT2B15 protein results in increased abundance of 5-phenyl-5-(4-hydroxyphenyl)hydantoin glucuronide (PMID 7835232)
